H2-T18
Organism: Mus musculus

Receptors in cell-cell communication lists:
- Cd8a (T-cell surface glycoprotein CD8 alpha chain): listed by CellChatDB v2; MHC-I signalling; cell-cell contact; KEGG: mmu04514
- Cd8b1: listed by CellChatDB v2; MHC-I signalling; cell-cell contact; KEGG: mmu04514